Lipoteichoic acid biosynthesis in Bacillus thuringiensis (strain Al Hakam)

Class: Cell wall biogenesis

Member: D-alanine--D-alanyl carrier protein ligase, gene dltA (BALH_1231), UniProt A0RBJ0, EC 6.2.1.54
  holo-[D-alanyl-carrier protein] + D-alanine + ATP = D-alanyl-[D-alanyl-carrier protein] + AMP + diphosphate [RHEA:55132]
  Location: Cytoplasm
  Evidence for the pathway: by sequence model
